Organism: Homo sapiens
Source: HumanCyc (gene list; steps from MetaCyc)

Reactions in order:
1. a 5'-triphospho-ribonucleotide-[mRNA] + H2O => a diphospho-5'-ribonucleotide-[mRNA] + phosphate + H+ (EC 3.6.1.74)
2. a diphospho-5'-ribonucleotide-[mRNA] + GTP + H+ => a 5'-(5'-triphosphoguanosine)-(nucleotide)-[mRNA] + diphosphate (EC 2.7.7.50)
   enzyme: mRNA guanylyltransferase, encoded by RNGTT; located in nucleus
3. S-adenosyl-L-methionine + a 5'-(5'-triphosphoguanosine)-(nucleotide)-[mRNA] => S-adenosyl-L-homocysteine + a 5'-(N7-methyl 5'-triphosphoguanosine)-(ribonucleotide)-[mRNA] (EC 2.1.1.56)
   enzyme: guanine-N7 methyltransferase, encoded by RNMT; located in nucleus

Genes (2): RNGTT, RNMT

This is the pathway mRNA capping I

Identifier: PWY-7375
Pathway class: Nucleic Acid Processing
Part of: mRNA capping II
Expected taxonomic range: Viruses; Metazoa; Fungi
